Reaction: ((IFNRJ2_activated)(SHP2)) <-> IFNRJ2 + SHP2 (SABIO-RK)

Mus musculus: protein-tyrosine-phosphatase (EC 3.1.3.48), Cntfr (O88507), Jak1 (P52332), Ifna1 (P01572), Ptpn11 (P35235), Ptpn11 (P35235), Cntfr (O88507), Jak1 (P52332), Ifna1 (P01572). Source: Control mechanism of JAK/STAT signal transduction pathway (PMID 12527385).
  IFNRJ2_activated + ((IFNRJ2_activated)(SHP2)) + ((IFNRJ2_activated)(SHP2)) => SHP2 + IFNRJ2; tissue liver; unimolecular rate constant 0.003 s^-1